Caption: The schematic diagram of the suggested metabolite pathway based on urine collected from both untreated and treated rats. The metabolites highlighted in blue are metabolites successfully identified from the urine of both untreated and treated rats. The metabolites highlighted in yellow are metabolites that showed significantly greater intensities in urine of treated rat collected on Day 1. A: TCA cycle, B: Phenylalanine metabolism, C: Glycine, serine, threonine metabolism, D: Propanoate metabolism, E: Methane metabolism, F: Nicotinate & nicotinamide metabolism, G: Arginine & proline metabolism, H: Glycolysis, I: Alanine, aspartate & glutamate metabolism, J: Glyoxylate & dicarboxylate metabolism, K: Purine metabolism, L: Taurine & hypotaurine metabolism, M: Cysteine & methionine metabolism, N: Glycerophospholipid metabolism, O: Lysine degradation, P: Sulfur metabolism, Q: Vitamin B6 metabolism.
Paper: Hematological, Biochemical, Histopathological and 1H-NMR Metabolomics Application in Acute Toxicity Evaluation of Clinacanthus nutans Water Leaf Extract. Leng Wei Khoo, et al. Molecules. 2018 Sep;23(9):2172. PMC6225189, F6
Pathway figure: The schematic diagram of the suggested metabolite pathway based on urine collected from both untreated and treated rats
